# ARGR complex
Organism: Saccharomyces cerevisiae S288C
Source: CYC2008 curated catalogue

Subunits:
ARG80
ARG81
ARG82
MCM1

Method: Two-hybrid
References: PMID 10632874